MNXR176329: UDP-galactose-dependent digalactosyldiacylglycerol synthase

Reaction: UDP + H(+) + 1-18:3-2-16:1-digalactosyldiacylglycerol = UDP-alpha-D-galactose + 1-18:3-2-16:1-monogalactosyldiacylglycerol
Mass and charge balanced.
Compounds:
- UDP (MNXM1102128; chebi:58223), C9H11N2O12P2, charge -3, SMILES O=C1C=CN([C@@H]2O[C@H](COP(=O)([O-])OP(=O)([O-])[O-])[C@@H](O)[C@H]2O)C(=O)N1
- H(+) (MNXM1; mnx:PROTON), H, charge 1, SMILES [H+]
- 1-18:3-2-16:1-digalactosyldiacylglycerol (MNXM32577; chebi:183180), C49H84O15, charge 0, SMILES CC/C=C\C/C=C\C/C=C\CCCCCCCC(=O)OCC(COC1OC(COC2OC(CO)C(O)C(O)C2O)C(O)C(O)C1O)OC(=O)CCCCC/C=C\CCCCCCCC
- UDP-alpha-D-galactose (MNXM1104754; chebi:66914), C15H22N2O17P2, charge -2, SMILES O=C1C=CN([C@@H]2O[C@H](COP(=O)([O-])OP(=O)([O-])O[C@H]3O[C@H](CO)[C@H](O)[C@H](O)[C@H]3O)[C@@H](O)[C@H]2O)C(=O)N1
- 1-18:3-2-16:1-monogalactosyldiacylglycerol (MNXM7980; metacycM:CPD-8076), C43H74O10, charge 0, SMILES CC/C=C\C/C=C\C/C=C\CCCCCCCC(=O)OC[C@H](CO[C@@H]1O[C@H](CO)[C@H](O)[C@H](O)[C@H]1O)OC(=O)CCCCC/C=C\CCCCCCCC
EC numbers: 2.4.1.241 (digalactosyldiacylglycerol synthase)

The same reaction in each source database:
- ModelSEED rxn22693 (UDP-galactose-dependent digalactosyldiacylglycerol synthase; DGD1; DGD2; DGDG synthase (ambiguous); RXN-1225.c.metaexp.CPD-8076_CPD-8301; UDP-galactose-dependent DGDG synthase; UDP-galactose:3-(beta-D-galactosyl)-1,2-diacyl-sn-glycerol 6-alpha-galactosyltransferase; UDP-galactose:MGDG galactosyltransferase; digalactosyldiacylglycerol synthase): UDP-galactose + 1-(9Z,12Z,15Z-octadecatrienoyl)-2-(7Z-hexadecenoyl)-3-O-beta-D-galactosyl-sn-glycerol = UDP + 1-(9Z,12Z,15Z-octadecatrienoyl)-2-(7Z-hexadecenoyl)-3-O-[alpha-D-galactosyl-(1->6)-O-beta-D-galactosyl]-sn-glycerol
- ModelSEED rxn37135 (UDP-galactose-dependent digalactosyldiacylglycerol synthase; DGD1; DGD2; DGDG synthase (ambiguous); RXN-1225.d.metaexp.CPD-8076_CPD-8301; UDP-galactose-dependent DGDG synthase; UDP-galactose:3-(beta-D-galactosyl)-1,2-diacyl-sn-glycerol 6-alpha-galactosyltransferase; UDP-galactose:MGDG galactosyltransferase; digalactosyldiacylglycerol synthase): UDP-galactose + 1-(9Z,12Z,15Z-octadecatrienoyl)-2-(7Z-hexadecenoyl)-3-O-beta-D-galactosyl-sn-glycerol = UDP + 1-(9Z,12Z,15Z-octadecatrienoyl)-2-(7Z-hexadecenoyl)-3-O-[alpha-D-galactosyl-(1->6)-O-beta-D-galactosyl]-sn-glycerol
